TRAPPC1
Organism: Homo sapiens
Identifier: Q9Y5R8
Protein name: Trafficking protein particle complex subunit 1

Regulation collected from pathway and interaction resources:
Binding partners, no direction known: TRAPPC12 [HINT, Lit-BM-17; PMID 21525244, 33961781, 35271311, 26186194]; TRAPPC3 [HINT, HuRI, IntAct, Lit-BM-17; PMID 21525244, 33961781, 35271311, 32296183, 11805826]

Intercellular roles and location: ecm, intracellular